3-((O-6-deoxymannopyranosyl-1-2-O-(xylopyranosyl-1-3)arabinopyranosyl)oxy)-21-glucopyranosyloxy-20-hydroxydammar-24-en-19-al
Homo sapiens, Comparative Toxicogenomics Database, MeSH C517623

Interactions in context:
- 3-((O-6-deoxymannopyranosyl-1-2-O-(xylopyranosyl-1-3)arabinopyranosyl)oxy)-21-glucopyranosyloxy-20-hydroxydammar-24-en-19-al inhibits the reaction [Lipopolysaccharides results in increased activity of F3 protein] (PMID 17141290)
- 3-((O-6-deoxymannopyranosyl-1-2-O-(xylopyranosyl-1-3)arabinopyranosyl)oxy)-21-glucopyranosyloxy-20-hydroxydammar-24-en-19-al inhibits the reaction [Lipopolysaccharides results in increased expression of F3 mRNA] (PMID 17141290)
- 3-((O-6-deoxymannopyranosyl-1-2-O-(xylopyranosyl-1-3)arabinopyranosyl)oxy)-21-glucopyranosyloxy-20-hydroxydammar-24-en-19-al inhibits the reaction [Lipopolysaccharides results in increased expression of F3 protein] (PMID 17141290)
- MK-886 inhibits the reaction [3-((O-6-deoxymannopyranosyl-1-2-O-(xylopyranosyl-1-3)arabinopyranosyl)oxy)-21-glucopyranosyloxy-20-hydroxydammar-24-en-19-al inhibits the reaction [Lipopolysaccharides results in increased activity of F3 protein]] (PMID 17141290)
- PPARA protein affects the reaction [3-((O-6-deoxymannopyranosyl-1-2-O-(xylopyranosyl-1-3)arabinopyranosyl)oxy)-21-glucopyranosyloxy-20-hydroxydammar-24-en-19-al inhibits the reaction [Lipopolysaccharides results in increased activity of F3 protein]] (PMID 17141290)
